Pathway figure: NI-ADSCs activating the Notch pathway to promote nerve regeneration by inducing and maintaining the reparative phenotype of Schwann cells
Paper: The Nerve-Induced Adipose Stem Cells Promote Nerve Repair in Stress Urinary Incontinence by Regulating Schwann Cell Repair Phenotype Conversion Through Activation of the Notch Pathway. Ming Liu, et al. Mol Neurobiol. 2025 Jan 30;62(6). PMC12078438, F5
Automatic matches of the figure's words to Homo sapiens gene names (unchecked): NOTCH1, HES1, GFAP

Caption: Schematic diagram of NI-ADSCs activating the Notch pathway to promote nerve regeneration by inducing and maintaining the reparative phenotype of Schwann cells. Figure 5 was generated using Figdraw (www.figdraw.com)
